# beta-D-glucopyranosyl abscisate beta-glucosidase
EC 3.2.1.175
Class: Hydrolases > Glycosylases > Glycosidases, i.e. enzymes that hydrolyse O- and S-glycosyl compounds
Systematic name: beta-D-glucopyranosyl abscisate glucohydrolase
Also called: AtBG1; ABA-beta-D-glucosidase; ABA-specific beta-glucosidase; ABA-GE hydrolase; beta-D-glucopyranosyl abscisate hydrolase

Reaction:
* D-glucopyranosyl abscisate + H2O = D-glucose + abscisate

Reactions in KEGG:
* Abscisic acid glucose ester + H2O <=> D-Glucose + Abscisate (R09723)

Substrates:
* D-glucopyranosyl abscisate; H2O

Products:
* D-glucose; abscisate

Pathways:
* Carotenoid biosynthesis (map00906)
* Biosynthesis of secondary metabolites (map01110)

Comment:
* The enzyme hydrolzes the biologically inactive beta-D-glucopyranosyl ester of abscisic acid to produce active abscisate. Abscisate is a phytohormone critical for plant growth, development and adaption to various stress conditions. The enzyme does not hydrolyse beta-D-glucopyranosyl zeatin [1].

Orthologs:
* beta-D-glucopyranosyl abscisate beta-glucosidase (BG1, K15748): Arabidopsis BGLU18

History:
* EC 3.2.1.175 created 2011

References:
* Lee KH et al. Activation of glucosidase via stress-induced polymerization rapidly increases active pools of abscisic acid. Cell 126:1109-20 (2006) PMID:16990135
* Kato-Noguchi H and Tanaka Y. Effect of ABA-beta-D-glucopyranosyl ester and activity of ABA-beta-D-glucosidase  in Arabidopsis thaliana. J Plant Physiol 165:788-90 (2008) PMID:17923167
* Dietz KJ et al. Extracellular beta-glucosidase activity in barley involved in the hydrolysis of ABA glucose conjugate in leaves. J Exp Bot 51:937-44 (2000) PMID:10948220
